(1R,4R,5S)-(-)-Guaia-6,10(14)-diene
KEGG compound C21685
Also called: (1R)-1-Methyl-4-methylidene-7-(propan-2-yl)-1,2,3,3a,4,5,6,8a-octahydroazulene; (1R)-7-Isopropyl-1-methyl-4-methylene-1,2,3,3a,4,5,6,8a-octahydroazulene

[Reactions]
- trans,trans-Farnesyl diphosphate <=> (1R,4R,5S)-(-)-Guaia-6,10(14)-diene + Diphosphate (R11830, EC 4.2.3.165)
